One subsystem of iECD_1391, a genome-scale metabolic model of Escherichia coli BL21(DE3): 1 reaction and 5 genes.

reaction | equation | compartment | EC | gene rule | PMID
Salmochelin S4 Fe III transport via ton system extracellular | H+ [periplasm] + Salmochelin-S4-Fe-III [extracellular space] => H+ [cytosol] + Salmochelin-S4-Fe-III [periplasm] | several | - | (fepA [ECD_00550] or cirA [ECD_02084]) and (tonB [ECD_01226] and exbD [ECD_02879] and exbB [ECD_02880]) | -

Subsystem: Transport Outer Membrane